Organism: Homo sapiens

Regulation collected from pathway and interaction resources:
ABL1 (Tyrosine-protein kinase ABL1) acts on [this gene product] [HPRD, PhosphoPoint; PMID 9583676]
GSK3B (Glycogen synthase kinase-3 beta) acts on [this gene product] [PhosphoSite, iPTMnet; PMID 26041775]
AR (Androgen receptor) regulates transcription of [this gene product] [HTRIdb; PMID 20610535]
Phosphorylation at Ser120 by GSK3B [PhosphoSite]
Phosphorylation at Thr124 by GSK3B [PhosphoSite]
Binding partners, no direction known: ADD1 [HPRD, Lit-BM-17, SPIKE; PMID 16289097]; FOXN2 [HINT, IntAct; PMID 25609649, 33961781]; HDAC1 [BioGRID, SPIKE; PMID 16464847, 17630394, 17145710]; MAGED1 [HPRD, SPIKE; PMID 16169070, 16713569]; NFIC [HPRD, SPIKE; PMID 12624117]; NFIX [HPRD, SPIKE; PMID 12624117]; SMAD1 [HPRD, SPIKE; PMID 15231748]; SMAD4 [HPRD, SPIKE; PMID 15231748]; SMAD9 [HPRD, SPIKE; PMID 15231748]; TADA3 [HPRD, SPIKE; PMID 16169070]

Intercellular roles and location: intracellular
SignaLink pathways: Receptor tyrosine kinase

Target: RFX1
Identifier: P22670
Protein name: MHC class II regulatory factor RFX1